sideretin (reduced form) (cpd38165) in ModelSEED biochemistry

formula C10H8O6, charge 0; SMILES COc1c(O)c(O)c2oc(=O)ccc2c1O; InChIKey WMAQKVUYHVUULI-UHFFFAOYSA-N

Synonyms: 5,7,8-trihydroxy-6-methoxy-2-benzopyrone; 5,7,8-trihydroxy-6-methoxy-2H-chromen-2-one; 5,7,8-trihydroxy-6-methoxycoumarin; 5-hydroxyfraxetin

MetaCyc CPD-21614; ChEBI 142095

Formed in:
- O2 + Fraxetin + reduced [NADPH--hemoprotein reductase] <=> H2O + H+ + sideretin (reduced form) + oxidized [NADPH--hemoprotein reductase] (rxn54358)
- O2 + Fraxetin + Reduced flavin <=> H2O + H+ + Flavin + sideretin (reduced form) (rxn58229)